MNXR167762: reaction in the MetaNetX namespace

Reaction: (3S)-hydroxytetradecanedioyl-CoA = (2E)-tetradecenedioyl-CoA + H2O
Mass and charge balanced.

The same reaction in each source database:
- Rhea 40207: (2E)-tetradecenedioyl-CoA + H2O = (3S)-hydroxytetradecanedioyl-CoA
